Stxbp4 (MGI:MGI:1342296)
Organism: Mus musculus
Type: Gene Ontology causal activity model

Annotated activities:
- Stxbp4 acts causally upstream of or within insulin receptor signaling pathway [direct assay: PMID 10394363]
- Stxbp4 acts causally upstream of or within regulation of D-glucose transmembrane transport [direct assay: PMID 10394363]
- Stxbp4 acts causally upstream of or within cellular response to type II interferon [direct assay: PMID 19144319]
- Stxbp4 acts causally upstream of or within protein targeting [direct assay: PMID 10394363]
- Stxbp4 has protein binding; input Vamp2 [physical interaction: PMID 10394363]
- Stxbp4 has protein binding; input Snap23 [physical interaction: PMID 10394363]
- Stxbp4 has protein binding; input Stx4a [physical interaction: PMID 10394363]
Other statements:
- Stxbp4 (located in phagocytic vesicle) [direct assay: PMID 19144319]